RHEA:87723: 4-bromobenzoyl-CoA + H2O = 4-hydroxybenzoyl-CoA + bromide + H(+)

Left side:
- 4-bromobenzoyl-CoA [4-bromobenzoyl-CoA(4−)]: CHEBI:188476; formula C28H35BrN7O17P3S, charge -4
- H2O [water]: CHEBI:15377; formula H2O, charge 0; SMILES O
Right side:
- 4-hydroxybenzoyl-CoA [4-hydroxybenzoyl-CoA(4−)]: CHEBI:57356; formula C28H36N7O18P3S, charge -4; SMILES CC(C)(COP(=O)([O-])OP(=O)([O-])OC[C@H]1O[C@@H](n2cnc3c(N)ncnc32)[C@H](O)[C@@H]1OP(=O)([O-])[O-])[C@@H](O)C(=O)NCCC(=O)NCCSC(=O)c1ccc(O)cc1
- bromide: CHEBI:15858; formula Br, charge -1; SMILES [Br-]
- H(+) [hydron]: CHEBI:15378; formula H, charge 1; SMILES [H+]
Status: approved, chemically balanced.

Literature: PMID:7918379
